Organism: Homo sapiens

Regulation collected from pathway and interaction resources:
- SRC (Proto-oncogene tyrosine-protein kinase Src) activates [this gene product] [PhosphoSite, SIGNOR, iPTMnet; PMID 23954233, 28498977]
- ABCA1 (Phospholipid-transporting ATPase ABCA1) activates [this gene product] [SIGNOR; PMID 17205124]
- TAOK2 (Serine/threonine-protein kinase TAO2) acts on [this gene product] [HPRD, PhosphoPoint; PMID 12421765]
- AR (Androgen receptor) regulates transcription of [this gene product] [HTRIdb; PMID 20610535]
- Phosphorylation at Tyr1030 by SRC [PhosphoSite]
- Binding partners, no direction known: AP2M1 [BioGRID, HPRD, SPIKE; PMID 17643423, 12421765, 17145710]; BAHD1 [HPRD, SPIKE; PMID 12421765, 17145710]; CUL7 [HPRD, SPIKE; PMID 12421765, 17145710]; DHX16 [HPRD, SPIKE; PMID 12421765, 17145710]; GRB10 [HPRD, SPIKE; PMID 12421765, 17145710]; HDAC4 [HPRD, SPIKE; PMID 12421765, 17145710]; ITSN2 [HPRD, SPIKE; PMID 12421765, 17145710]; MCF2L2 [HPRD, SPIKE; PMID 12421765, 17145710]; RANBP10 [HPRD, SPIKE; PMID 12421765, 17145710]; SART3 [HPRD, SPIKE; PMID 12421765, 17145710]; SCAPER [HPRD, SPIKE; PMID 12421765, 17145710]; SHTN1 [HPRD, SPIKE; PMID 12421765, 17145710]; SNRNP200 [HPRD, SPIKE; PMID 12421765, 17145710]; TMEM132A [HPRD, SPIKE; PMID 12421765, 17145710]; ZNFX1 [HPRD, SPIKE; PMID 12421765, 17145710]

Intercellular roles and location: adhesion, cell adhesion, cell surface, ligand, plasma membrane, plasma membrane transmembrane, receptor, secreted, transmembrane, transmembrane predicted

Target: MEGF10
Identifier: Q96KG7
Protein name: Multiple epidermal growth factor-like domains protein 10